Pathway figure: The signaling pathway by which FSH promotes AKT activation in GCs
Paper: PKA and GAB2 play central roles in the FSH signaling pathway to PI3K and AKT in ovarian granulosa cells. Mary E. Hunzicker-Dunn, et al. Proc Natl Acad Sci U S A. 2012 Oct 30;109(44):E2979-E2988. PMC3497822, Fig. P1
Candidate Homo sapiens genes, from OCR of the figure and alias matching: IRS1, GAB2, GC

Caption: Model of the signaling pathway by which FSH promotes AKT activation in GCs. FSH binding to and activation of the FSH G protein-coupled receptor leads to activation of the stimulatory G protein (Gs), activation of adenylyl cyclase (AC), generation of cAMP, and activation of type I PKA (RI2C2). PKA directly (unbroken line) or indirectly (broken line) promotes dephosphorylation (slashed P) of GAB2(Y452) and phosphorylation (P) of GAB2(Ser159) and IRS-1(Tyr989). Phosphorylation of IRS-1 on Tyr989 provides the binding site for the p85 R-subunit of PI3K to allosterically activate the p110 catalytic subunit, resulting in phosphorylation-dependent activation of AKT(Thr308)(Ser473) that promotes GC proliferation and differentiation.
